One subsystem of Fuentealb2016 - Genome-scale metabolic reconstruction (iPF215) of Piscirickettsia salmonis LF-89 (BioModels MODEL1610250000), a genome-scale metabolic model of Piscirickettsia salmonis: 1 reaction.

- L-Leucine => L-Leucine (cpd00107_c0_c) in the cytoplasm. L-leucine, no gene assigned.

Subsystem: 0-importe aa leu